Automatic matches of the figure's words to Homo sapiens gene names (unchecked): TNFRSF1A, TNF, TNFRSF1B, BDNF

Caption: Model for the interactions between p75NTR and TNFR1-TNFα in the regulation of axon development.Activation of membrane-bound TNFα by either sTNFR1 or sTNFR2 promotes both axon growth rate and branching, leading to an increase in overall axon complexity. Conversely, membrane-bound TNFR1 may be activated by soluble TNFα, suppressing axon growth and branching, thereby reducing axon complexity. Pro-growth signaling through the former pathway is dominant, such that loss of either TNFα or both TNFR1 and TNFR2 results in catastrophic loss of axon complexity. p75NTR mediates a reduction in axon complexity and functionally antagonizes the pro-growth TNFR1-TNFα signaling axis. As such, loss of p75NTR results in exuberant axon branching, which is abrogated upon subsequent loss of either TNFR1 or TNFα. While p75NTR requires the presence of TNFR1 to suppress axon growth and branching in response to BDNF, TNFR1 displays no such dependence. This figure was created with Biorender.com and exported under a paid subscription.
Paper: Molecular dissection of TNFR-TNFα bidirectional signaling reveals both cooperative and antagonistic interactions with p75 neurotrophic factor receptor in axon patterning. K.D. Kuhn, et al. Mol Cell Neurosci. ;103:103467-103467. PMC7682658, F6
Pathway figure: Molecular dissection of TNFR-TNFA bidirectional signaling reveals both cooperative and antagonistic interactions with p75 neurotrophic factor receptor in axon patterning
